Possible Homo sapiens genes, matched automatically to the figure's text: FLT3, SYK, GRB2, MTOR, BAD, EIF4E

Caption: Signaling in AML FLT3-ITD. Like most receptor tyrosine kinases, FLT3 is activated following ligand-induced dimerization and then signals through two major pathways: PI3-kinase/AKT and RAS/RAF/MAP-kinases. Internal tandem duplication by changing structure and localization induces constitutive activation of FLT3 signaling pathway with a large increase in STAT5 activation.
Paper: Targeting Tyrosine Kinases in Acute Myeloid Leukemia: Why, Who and How?. Solène Fernandez, et al. Int J Mol Sci. 2019 Jul;20(14):3429. PMC6679203, F1
Pathway figure: Signaling in AML FLT3-ITD
